EC 4.2.3.34: stemod-13(17)-ene synthase (BRENDA)
Reaction: 9alpha-copalyl diphosphate = stemod-13(17)-ene + diphosphate
Class: Lyases > Carbon-oxygen lyases > Acting on phosphates
Synonyms: OsKSL11
BRENDA pathways: diterpene phytoalexins precursors biosynthesis
KEGG pathways: Biosynthesis of secondary metabolites; Diterpenoid biosynthesis
MetaCyc pathways: diterpene phytoalexins precursors biosynthesis

Protein:
- A0A2Z6BAT9; Oryza sativa Indica Group [Toyomasu 2016]
- A0A2Z6BAT9 (cv. W0106); Oryza rufipogon [Toyomasu 2016]
- KSL11 (Q1AHB2) (subsp. japonica); Oryza sativa [Morrone 2006]

Natural substrates and products:
- 9alpha-copalyl diphosphate -> stemod-13(17)-ene + diphosphate; Oryza rufipogon, Oryza sativa Indica Group [Toyomasu 2016]
- 9alpha-copalyl diphosphate -> stemod-13(17)-ene + diphosphate (the enzyme catalyzes the committed step in biosynthesis of the stemodane family of diterpenoid natural products, some of which possess antiviral activity); Oryza sativa [Morrone 2006]

Substrates and products:
- 9alpha-copalyl diphosphate -> stemod-13(17)-ene + diphosphate; Oryza sativa [Morrone 2006]
- 9alpha-copalyl diphosphate -> stemod-13(17)-ene + diphosphate (i.e. syn-copalyl diphosphate); Oryza sativa Indica Group [Toyomasu 2016]

Metals and ions:
- Mg2+ (required); Oryza rufipogon, Oryza sativa Indica Group [Toyomasu 2016]

Function:
- evolution (enzymes KSLs belong to the type A/class I terpene synthase family); Oryza rufipogon, Oryza sativa Indica Group [Toyomasu 2016]
- physiological function (OrKSL8ind functions as a stemod-13(17)-ene synthase not as a stemar-13-ene synthase); Oryza rufipogon [Toyomasu 2016]
- physiological function (OsKSL8 encodes a stemar-13(17)-ene synthase); Oryza sativa Indica Group [Toyomasu 2016]

Source tissue:
- leaf; Oryza rufipogon, Oryza sativa Indica Group [Toyomasu 2016]

Cloning:
- gene KSL8, sequence comparisons and phylogenetic analysis and tree; Oryza sativa Indica Group [Toyomasu 2016]
- gene KSL8ind, sequence comparisons and phylogenetic analysis and tree; Oryza rufipogon [Toyomasu 2016]

Names used:
- ent-kaurene synthase like 8 indica (UniProt); Oryza rufipogon [Toyomasu 2016]
- KS like 8; Oryza rufipogon, Oryza sativa Indica Group [Toyomasu 2016]
- KSL11 (UniProt); Oryza sativa Indica Group [Toyomasu 2016]
- KSL8; Oryza sativa Indica Group [Toyomasu 2016]
- OrKSL8ind; Oryza rufipogon [Toyomasu 2016]
- OsKSL11; Oryza sativa [Morrone 2006]
- OsKSL8ind; Oryza sativa Indica Group [Toyomasu 2016]
- stemod-13(17)-ene synthase; Oryza rufipogon, Oryza sativa Indica Group [Toyomasu 2016]

References:
[Morrone 2006] Morrone, D.; Jin, Y.; Xu, M.; Choi, S.Y.; Coates, R.M.; Peters, R.J. An unexpected diterpene cyclase from rice: functional identification of a stemodene synthase (2006), Arch. Biochem. Biophys., 448, 133-140.
[Toyomasu 2016] Toyomasu, T.; Miyamoto, K.; Shenton, M.R.; Sakai, A.; Sugawara, C.; Horie, K.; Kawaide, H.; Hasegawa, M.; Chuba, M.; Mitsuhashi, W.; Yamane, H.; Kurata, N.; Okada, K. Characterization and evolutionary analysis of ent-kaurene synthase like genes from the wild rice species Oryza rufipogon (2016), Biochem. Biophys. Res. Commun., 480, 402-408 .